FAM3C activates HSF1 to suppress hepatic gluconeogenesis and attenuate hyperglycemia of type 1 diabetic mice
FAM3C activates HSF1 to suppress hepatic gluconeogenesis and attenuate hyperglycemia of type 1 diabetic mice. Zhenzhen Chen, et al. Oncotarget. 2017 Dec 1;8(62):106038-106049. PMC5739700, Figure 9

FAM3C is a new hepatokine that activates HSF1-CaM-PI3K pathway to induce Akt phosphorylation independent of insulin and calcium. Liver-secreted FAM3C may also act on other tissues beyond liver to exert its metabolic effects. Under severe insulin resistant and/or insulin deficient status, activating hepatic FAM3C-HSF1-Akt pathway represents a novel strategy for the treatment of diabetes.
